Activation, ChREBP leads to Synthesis, De Novo Fatty Acid (FA)
Key event relationship 77, AOP-Wiki
Upstream event: Activation, ChREBP
Downstream event: Synthesis, De Novo Fatty Acid (FA)

Part of:
- LXR activation leading to hepatic steatosis (AOP 34)